# Cyanidin 3-O-rutinoside 5-O-beta-D-glucoside
KEGG compound C12646
Also called: Cyanidin 3-rutinoside 5-glucoside

Properties
- Formula: C33H41O20
- Exact mass: 757.2191
- Mol weight: 757.66

Reactions
- Cyanidin 3-O-rutinoside + UDP-glucose <=> Cyanidin 3-O-rutinoside 5-O-beta-D-glucoside + UDP (R06819, EC 2.4.1.116)

Pathways
- Anthocyanin biosynthesis (map00942)

Classification
- Lipids > PK  Polyketides > PK12 Flavonoids > PK1201 Anthocyanidins
- Phytochemical compounds > Flavonoids > Flavonoids > Anthocyanidins and anthocyanins
- Glycosides > O-glycosides > Anthocyanin glycosides > Glycosylated cyanidin
- Dietary phytochemicals [br08012.html] > Flavonoids

Comment
- Cyanidin 3-rutinoside 5-glucoside chloride

Cross-references
- CAS: 135558-26-8
- PubChem: 583036
- ChEBI: 16596
- LIPIDMAPS: LMPK12010128
- J-GLOBAL: J2.609.922F
